Rhamnosyltransferases involved in the biosynthesis of flavone rutinosides in Chrysanthemum species
Rhamnosyltransferases involved in the biosynthesis of flavone rutinosides in Chrysanthemum species. Qing-Wen Wu, et al. Plant Physiol. 2022 Dec;190(4):2122-2136. PMC9706480, F8

Biosynthetic pathway of proposed FRs in Chrysanthemum and specialized flavonone rutinosides in Citrus. Genes encoding OMT, 7GlcT, and F3ʹH were presumably involved in pharmaceutically active linarin, isorhoifolin, and diosmin biosynthesis. Dashed arrows indicate proposed steps. Enzymes highlighted in red represents 1,6RhaT that has been biochemically characterized in this study. FNS II, flavonoid synthase II; F3ʹH, flavonoid-3ʹ-hydroxylase; 1,6RhaT, flavonoid-7-O-glucoside-1,6-RhaT; Cm1,6RhaT, flavanone-7-O-glucoside-1,6-RhaT from pummelo (Citrus maxima); Cs1,6RhaT, flavanone-7-O-glucoside-1,6-RhaT from oranges (Citrus sinensis).
